Reaction: diphosphate + AMP = L-valine + ATP + a tRNAVal
Not balanced or not checked.

The same reaction in each source database:
- ModelSEED: ATP + L-Valine + VAL-tRNAs = PPi + AMP

Names: valine--tRNA ligase
EC numbers: 6.1.1.9 (valine--tRNA ligase)
Source identifiers: ModelSEED rxn44277
MetaNetX MNXR185637
